chorismate mutase / prephenate dehydrogenase
KEGG ortholog K14187
Symbol: tyrA
EC: 5.4.99.5, 1.3.1.12

Reactions catalysed
  Chorismate <=> Prephenate (R01715)
  Prephenate + NAD+ <=> 3-(4-Hydroxyphenyl)pyruvate + CO2 + NADH + H+ (R01728)

Pathways
  Phenylalanine, tyrosine and tryptophan biosynthesis (map00400)
  Novobiocin biosynthesis (map00401)
  Metabolic pathways (map01100)
  Biosynthesis of secondary metabolites (map01110)
  Biosynthesis of amino acids (map01230)

Modules
  Phenylalanine biosynthesis, chorismate => phenylpyruvate => phenylalanine (M00024)
  Tyrosine biosynthesis, chorismate => HPP => tyrosine (M00025)

Functional classification
  Enzymes > 1. Oxidoreductases > 1.3  Acting on the CH-CH group of donors > 1.3.1  With NAD+ or NADP+ as acceptor > 1.3.1.12  prephenate dehydrogenase
  Enzymes > 5. Isomerases > 5.4  Intramolecular transferases > 5.4.99  Transferring other groups > 5.4.99.5  chorismate mutase

Genes in model organisms
  Escherichia coli K-12 MG1655: tyrA

Cross-references
  COG: COG1605 COG0287
  GO: 0004106 0008977

References
  Hudson GS and Davidson BE. Nucleotide sequence and transcription of the phenylalanine and tyrosine operons of Escherichia coli K12. J Mol Biol 180:1023-51 (1984) PMID:6396419
